A KEGG ortholog group

[Functional classification]
KEGG Orthology (KO) > Brite Hierarchies > Protein families: signaling and cellular processes > Transporters
Transporters > Major facilitator superfamily (MFS) > Drug transporters > Drug:H+ antiporter-2 (14 spanner) (DHA2) family

Name of this ortholog: MFS transporter, DHA2 family, multidrug resistance protein
KEGG ortholog K03446
Symbol: emrB

[Genes in model organisms]
Escherichia coli K-12 MG1655: emrB
Bacillus subtilis subsp. subtilis 168: ycnB, yhcA
Mycobacterium tuberculosis H37Rv: emrB
Pseudomonas aeruginosa PAO1: PA1236, PA2835, PA3137, PA5160

[Cross-references]
COG: COG0477
TC: 2.A.1.3

[References]
Borges-Walmsley MI et al. Identification of oligomerization and drug-binding domains of the membrane fusion protein EmrA. J Biol Chem 278:12903-12 (2003) PMID:12482849
